EC 5.5.1.4: inositol-3-phosphate synthase (BRENDA) (part 2 of 5)
Reaction: D-glucose 6-phosphate = 1D-myo-inositol 3-phosphate

Protein in Arabidopsis thaliana: studied in [Ishitani 1996, Majumder 1997, Abid 2009, Huang 2011, Joshi 2013]; ecotype Columbia [Johnson 1994, Mitsuhashi 2008, Donahue 2010]; IPS1 (P42801), IPS2 (Q38862), IPS3 (Q9LX12) (IPS1 (P42801): syncytia induced by nematode Heterodera schachtii; IPS2 (Q38862): syncytia induced by nematode Heterodera schachtii; IPS3 (Q9LX12): syncytia induced by nematode Heterodera schachtii) [Siddique 2009]; C4PW05 (gene MIPS1) [Chen 2010]; MIPS2 (F4IIN3), IPS1 (P42801), IPS3 (Q9LX12) (MIPS2 (F4IIN3): gene mips2; three MIPS genes mips1, mips2, and mips3; IPS1 (P42801): gene mips1; three MIPS genes mips1, mips2, and mips3; IPS3 (Q9LX12): gene mips3; three MIPS genes mips1, mips2, and mips3) [Luo 2011]; IPS2 (Q38862), IPS3 (Q9LX12) [Khurana 2012]
Reaction and mechanism in Arabidopsis thaliana: D-glucose 6-phosphate = 1D-myo-inositol 3-phosphate (no upregulation of transcription by salinity stress) [Ishitani 1996]
Natural substrates and products in Arabidopsis thaliana: D-Glucose 6-phosphate -> ? (the enzyme catalyzes the first committed step in the production of all inositol containing compounds, including phospholipids) [Majumder 1997]; D-glucose 6-phosphate -> 1L-myo-inositol-1-phosphate [Huang 2011]
Substrates and products in Arabidopsis thaliana: D-Glucose 6-phosphate -> L-myo-Inositol 1-phosphate [Ishitani 1996, Johnson 1994, Majumder 1997, Mitsuhashi 2008, Abid 2009, Donahue 2010]; development of a continuous spectrophotometric method for measuring MIPS activity using a coupled assay that allows the rapid characterization of MIPS in a multiwell plate format, method validation, overview [Huang 2011]
Cofactors in Arabidopsis thaliana: NAD+ [Mitsuhashi 2008, Abid 2009, Donahue 2010]
Metals and ions in Arabidopsis thaliana: Mg2+ (activates) [Huang 2011]; the activity of MIPS is moderately enhanced by the addition Mg2+ and is not enhanced by other divalent metal ions, such as Zn2+ and Mn2+ [Huang 2011]
KM in Arabidopsis thaliana: kinetics, effects of different divalent metal ions, overview [Huang 2011]; 0.67-0.72 mM for D-glucose 6-phosphate (pH 7.5, 30°C, dependent on the assay method, presence or absence of Mg2+) [Huang 2011]
kcat in Arabidopsis thaliana: 0.0817 s-1 for D-glucose 6-phosphate (pH 7.5, 30°C, periodate assay method, in absence of 1 mM Mg2+) [Huang 2011]; 0.102 s-1 for D-glucose 6-phosphate (pH 7.5, 30°C, periodate assay method, in presence of 1 mM Mg2+) [Huang 2011]; 0.107 s-1 for D-glucose 6-phosphate (pH 7.5, 30°C, IMP-coupled assay method, in presence of 1 mM Mg2+) [Huang 2011]; 0.3 s-1 for D-glucose 6-phosphate (pH 7.5, 30°C, IMP-coupled assay method, in presence of 10 mM Mg2+) [Huang 2011]
kcat/KM in Arabidopsis thaliana: 0.12 mM-1 s-1 for D-glucose 6-phosphate (pH 7.5, 30°C, periodate assay method, in absence of 1 mM Mg2+) [Huang 2011]; 0.14 mM-1 s-1 for D-glucose 6-phosphate (pH 7.5, 30°C, periodate assay method, in presence of 1 mM Mg2+) [Huang 2011]; 0.157 mM-1 s-1 for D-glucose 6-phosphate (pH 7.5, 30°C, IMP-coupled assay method, in presence of 1 mM Mg2+) [Huang 2011]; 0.233 mM-1 s-1 for D-glucose 6-phosphate (pH 7.5, 30°C, IMP-coupled assay method, in presence of 10 mM Mg2+) [Huang 2011]
Function in Arabidopsis thaliana: physiological function (MIPS is a pivotal biosynthetic enzyme in the myo-inositol pathway, including the synthesis of phytic acid) [Abid 2009]; malfunction (loss in MIPS1 results in smaller plants with curly leaves and spontaneous production of lesions) [Donahue 2010]; physiological function (isoform MIPS1, but not MIPS2 or MIPS3, is required for seed development, for physiological responses to salt and abscisic acid, and to suppress cell death) [Donahue 2010]; metabolism (the reaction catalyzed by MIPS is the first step in the biosynthesis of inositol and inositol-containing molecules that serve important roles in both eukaryotes and prokaryotes) [Huang 2011]; malfunction (null mips1 mutants are defective in embryogenesis, cotyledon venation patterning, root growth, and root cap development. The mutant roots are also agravitropic and have reduced basipetal auxin transport. mips1 mutants have significantly reduced levels of major phosphatidylinositols and exhibit much slower rates of endocytosis, as well as altered PIN2 trafficking, phenotype, detailed overview) [Chen 2010]; metabolism (myo-inositol-1-phosphate synthase is a conserved enzyme that catalyzes the first committed and rate-limiting step in inositol biosynthesis) [Chen 2010]; physiological function (MIPS1 is required for multiple developmental processes. It is critical for maintaining phosphatidylinositol levels and affects pattern formation in plants likely through regulation of auxin distribution. MIPS1 is required for embryo development and vascular patterning) [Chen 2010]; malfunction (endomembrane function in embryo cells is impaired in the mips1mips3 double mutant. Mips1 mips2 double mutant and the mips1 mips2 mips3 triple mutant phenotypes, overview) [Luo 2011]; metabolism (MIPS catalyzes the rate-limiting step in de novo synthesis of myo-inositol) [Luo 2011]; malfunction (overexpression in Arabidopsis provides significantly improved tolerance to salt stress during germination and seedling growth and development. Transgenics retain more chlorophyll and carotenoid by protecting the photosystem II. The low level of stress-induced cellular damage in the transgenics is clearly evident by lower accumulation of proline in comparison to wild-tpye) [Joshi 2013]
Expression in Arabidopsis thaliana: up-regulated (AtMIPS2-1 is largely heat inducible at the various growth stages such as seedling, flower, developing silique and mature siliques) [Khurana 2012]; up-regulated (AtMIPS3 is stress inducible in the shoot by heat stress, mannitol, ABA, cold and NaCl) [Khurana 2012]; up-regulated (is induced by abiotic stresses in 2-week-old seedlings) [Khurana 2012]
Localisation in Arabidopsis thaliana: cytosol [Mitsuhashi 2008, Abid 2009]; cytoplasm [Donahue 2010, Chen 2010]; membrane (associated, isozyme MIPS1) [Chen 2010]; membrane [Luo 2011]
Source tissue in Arabidopsis thaliana: endosperm [Mitsuhashi 2008]; leaf [Mitsuhashi 2008, Abid 2009, Chen 2010]; root [Mitsuhashi 2008, Siddique 2009, Abid 2009]; seed [Mitsuhashi 2008, Khurana 2012]; silique [Mitsuhashi 2008, Chen 2010]; seedling [Siddique 2009, Chen 2010]; cotyledon [Abid 2009, Chen 2010, Luo 2011]; embryo [Abid 2009]; cauline leaf (highest expression of isoform MIPS1) [Donahue 2010]; flower (highest expression of isoform MIPS1) [Donahue 2010]; leaf (highest expression of isoform MIPS1) [Donahue 2010]; isoform MIPS1 is expressed in most cell types and developmental stages while isoforms MIPS2 and MIPS3 are mainly restricted to vascular or related tissues [Donahue 2010]; root (highest expression of isoform MIPS3) [Donahue 2010]; seed (highest expression of isoform MIPS2) [Donahue 2010]; seedling (highest expression of isoform MIPS1) [Donahue 2010]; silique (highest expression of isoform MIPS1) [Donahue 2010]; flower (high expression level) [Chen 2010]; MIPS tissue expression analysis, overview [Chen 2010]; root (epidermal and cortical cells) [Chen 2010]; root tip [Chen 2010]; stem [Chen 2010]; rosette leaf [Luo 2011]; flower (constitutive accumulation of its transcript is seen in flower and developing silique tissues) [Khurana 2012]; flower (isoenzyme AtMIPS2-1 is largely heat inducible at the various growth stages such as seedling, flower, developing silique and mature siliques) [Khurana 2012]; seed (is induced by abiotic stresses in 2-week-old seedlings) [Khurana 2012]; seed (isoenzyme AtMIPS2-1 is largely heat inducible at the various growth stages such as seedling, flower, developing silique and mature siliques) [Khurana 2012]; shoot (AtMIPS3 is stress inducible in the shoot by heat stress, mannitol, ABA, cold and NaCl) [Khurana 2012]; silique (constitutive accumulation of its transcript is seen in flower and developing silique tissues) [Khurana 2012]; silique (isoenzyme AtMIPS2-1 is largely heat inducible at the various growth stages such as seedling, flower, developing silique and mature siliques) [Khurana 2012]
Variants in Arabidopsis thaliana: construction of transgenic plants expressing GFP-tagged MIPS using Agrobacterium tumefaciens GV3101 transfection method, overview [Chen 2010]; single mips mutants show no obvious phenotypes, but mips1 mips2 double mutant and the mips1 mips2 mips3 triple mutant are embryo lethal, whereas the mips1 mips3 and mips1 mips2+/- double mutants has abnormal embryos. The double and triple mips mutants display abnormal expression patterns of DR5:GFP, an auxin-responsive fusion protein, and they have altered PIN1 subcellular localization. Also, membrane trafficking is affected in mips1 mips3, overview. overexpression of phosphatidylinositol synthase 2, which converts myoinositol to membrane phosphatidylinositol, largely rescued the cotyledon and endomembrane defects in mips1 mips3 [Luo 2011]
Molecular weight in Arabidopsis thaliana: 56300 Da (isoform MIPS2, calculated from amino acid sequence) [Donahue 2010]; 56400 Da (isoform MIPS3, calculated from amino acid sequence) [Donahue 2010]; 56500 Da (isoform MIPS1, calculated from amino acid sequence) [Donahue 2010]; 56340 Da (amino acid sequence) [Khurana 2012]; 56420 Da (amino acid sequence) [Khurana 2012]; 56510 Da (amino acid sequence) [Khurana 2012]
pH optimum in Arabidopsis thaliana: 7.5 (assay at) [Huang 2011]
Temperature optimum in Arabidopsis thaliana: 30 °C (assay at) [Huang 2011]
Cloning in Arabidopsis thaliana: expressed in Escherichia coli BL21(DE3) cells [Mitsuhashi 2008]; expression in Agrobacterium tumefaciens [Siddique 2009]; gene MIPS [Chen 2010]; MIPS genes mips1, mips2, and mips3, phylogenetic analysis, the three Arabidopsis thaliana MIPS genes show dynamic expression patterns during Arabidopsis embryo development. They all functionally rescue the yeast ino1 mutant, which is defective in yeast MIPS gene INO1 [Luo 2011]
Purification in Arabidopsis thaliana: HiTrap chelating column chromatography [Mitsuhashi 2008]
Names used in Arabidopsis thaliana: MIPS [Mitsuhashi 2008, Abid 2009, Donahue 2010, Huang 2011, Luo 2011]; Myo-inositol-1-phosphate synthase [Mitsuhashi 2008, Huang 2011, Chen 2010]; inositol phosphate synthase [Siddique 2009]; myo-inositol phosphate synthase [Abid 2009]; L-myo-inositol 1-phosphate synthase [Donahue 2010]; D-myo-inositol-3-phosphate synthase [Luo 2011]; AtMIPS1 [Khurana 2012]; AtMIPS2-1 [Khurana 2012]; AtMIPS3 [Khurana 2012]; SaINO1 [Joshi 2013]

Protein in Saccharomyces cerevisiae: studied in [Donahue 1981, Migaud 1996, Feth 1990, RayChaudhuri 1997, Majumder 1997, Dean-Johnson 1989, Jin 2003, Stein 2000, Jin 2004, Kniewel 2002, Moon 2009, Reynolds 2009]; gene INO1 [Ju 2004b]
Reaction and mechanism in Saccharomyces cerevisiae: D-glucose 6-phosphate = 1D-myo-inositol 3-phosphate (catalytic reaction mechanism involving K369, K412, K373, and K489) [Jin 2004]; D-glucose 6-phosphate = 1D-myo-inositol 3-phosphate (catalytic reaction mechanism, induced-fit active site formation by substrate binding) [Ju 2004b]
Natural substrates and products in Saccharomyces cerevisiae: D-Glucose 6-phosphate -> ? (the enzyme catalyzes the first committed step in the production of all inositol containing compounds, including phospholipids) [Majumder 1997]; D-glucose 6-phosphate -> 1D-inositol 3-phosphate (key enzyme in inositol biosynthesis) [Stein 2000]; D-glucose 6-phosphate -> 1D-inositol 3-phosphate (the enzyme catalyzes the first and rate-limiting step in biosynthesis of inositol-containg compounds) [Jin 2004]; D-glucose 6-phosphate -> 1L-myo-inositol 1-phosphate (first and rate-limiting step in biosynthesis of all inositol-conatining compounds) [Jin 2004]; D-glucose 6-phosphate -> 1D-inositol 3-phosphate (the enzyme catalyzes critical steps in inositol biosynthesis) [Kniewel 2002]; D-glucose 6-phosphate -> 1D-myo-inositol 3-phosphate (the enzyme is involved in phospholipid biosynthesis and is the key enzyme in regulation of the pathway catalyzing the rate limiting step, overview) [Ju 2004b]; inositol phosphates are involved in several signal transduction pathways [Ju 2004b]
Substrates and products in Saccharomyces cerevisiae: D-Glucose 6-phosphate -> L-myo-Inositol 1-phosphate [Donahue 1981, Migaud 1996, Feth 1990, RayChaudhuri 1997, Majumder 1997, Dean-Johnson 1989, Reynolds 2009]; D-glucose 6-phosphate -> 1L-myo-inositol 1-phosphate (determination of the catalytic reaction mechanism) [Jin 2004]; D-glucose 6-phosphate -> 1D-myo-inositol 3-phosphate (reaction includes 3 partial reactions with enzyme-bound intermediates, dependent on NAD+) [Ju 2004b]; D-glucose 6-phosphate -> D-myo-inositol 3-phosphate (assay at pH 7.5, 37°C) [Moon 2009]
Cofactors in Saccharomyces cerevisiae: NAD+ (cofactor, Km: 0.008 mM) [Donahue 1981]; NAD+ [Jin 2004, Reynolds 2009]; NAD+ (dependent on) [Ju 2004b]
Metals and ions in Saccharomyces cerevisiae: K+ (slight stimulation) [Donahue 1981]; Na+ (slight stimulation) [Donahue 1981]; K+ [RayChaudhuri 1997]; NH4+ [Jin 2004]; NH4+ (strong activation) [Ju 2004b]
Activators (+) in Saccharomyces cerevisiae: NH4+ (21.5fold stimulation) [Donahue 1981]; NH4+ [RayChaudhuri 1997]
Inhibitors (-) in Saccharomyces cerevisiae: 2-deoxy-D-glucose 6-phosphate [Donahue 1981]; 1-Deoxy-1-(phosphonomethyl)myo-2-inosose (competitive) [Migaud 1996]; 2-Deoxy-myo-inositol 1-phosphate (competitive) [Migaud 1996]; dihydroxyacetone phosphate [Migaud 1996]; myo-2-Inosose 1-phosphate (competitive) [Migaud 1996]; 2-deoxy-D-glucitol [Jin 2004]; 2-deoxy-D-glucitol 6-(E)-vinylhomophosphonate (binding structure, interaction with active site residues, overview) [Jin 2004]; 2-deoxy-glucitol-6-phosphate (the inhibitor induces folding of the catalytic domain) [Ju 2004b]; choline (slight inhibition) [Ju 2004b]; Inositol (feedback/product inhibition by inhibition of INO1 gene transcription, acts as a metabolic sensor) [Ju 2004b]; lithium [Ju 2004b]; Valproate [Ju 2004b]
Ki in Saccharomyces cerevisiae: 0.00067 mM for 2-deoxy-D-glucitol (pH 5.5) [Jin 2004]
KM in Saccharomyces cerevisiae: 1.18 mM for D-glucose 6-phosphate [Donahue 1981]; 1.9 mM for D-glucose 6-phosphate [Feth 1990]
Specific activity in Saccharomyces cerevisiae: 0.22 µmol/min/mg [Migaud 1996]; 0.086 µmol/min/mg [Feth 1990]; 0.05 µmol/min/mg (value about, culture condition: 2 days, 30°C) [Moon 2009]; 0.06 µmol/min/mg (value about, culture condition: 3 days, 30°C) [Moon 2009]; 0.1 µmol/min/mg (value about, culture condition: 1 day, 30°C) [Moon 2009]
Source tissue in Saccharomyces cerevisiae: culture condition:inositol-deficient-grown cell (grown in a fermenter in an inositol-deficient medium) [Feth 1990]; culture condition:inositol-deficient-grown cell [RayChaudhuri 1997]; the enzyme activity is maximal during the logarithmic stage of growth and is decreased in the stationary phase [Ju 2004b]
Variants in Saccharomyces cerevisiae: K369A (mutation results in complete loss of activity) [Jin 2004]; K369A (site-directed mutagenesis, mutant shows altered substrate and inhibitor binding) [Jin 2004]; K412A (mutation results in complete loss of activity) [Jin 2004]; K412A (site-directed mutagenesis, mutant shows altered substrate and inhibitor binding) [Jin 2004]; K489A (mutation results in complete loss of activity) [Jin 2004]; K489A (site-directed mutagenesis, mutant shows altered substrate and inhibitor binding) [Jin 2004]; the enzyme-deficient ino1 mutant strain can be functionally complemented by expression of the human enzyme [Ju 2004b]
Subunits in Saccharomyces cerevisiae: x * 62000, SDS-PAGE [Donahue 1981]; tetramer [RayChaudhuri 1997]; tetramer (4 * 62000) [Majumder 1997]; x * 62842, calculation from nucleotide sequence [Dean-Johnson 1989]; structure of the enzyme-NAD+-2-deoxy-D-glucitol 6-(E)-vinylhomophosphonate complex [Jin 2004]; the protomer contains 3 domains, a catalytic domain, a central domain, and an NAD+ binding domain [Ju 2004b]; tetramer (homotetramer formed by dimerization of dimers) [Ju 2004b]
Molecular weight in Saccharomyces cerevisiae: 62000 Da (x * 62000, SDS-PAGE) [Donahue 1981]; 240000 Da (gel filtration) [Donahue 1981, Majumder 1997]; 62000 Da (4 * 62000) [Majumder 1997]; 62842 Da (x * 62842, calculation from nucleotide sequence) [Dean-Johnson 1989]
pH optimum in Saccharomyces cerevisiae: 7 [Donahue 1981, Majumder 1997]; 7.7 (assay at) [Jin 2004]; 7.5 (assay at) [Moon 2009]
Temperature optimum in Saccharomyces cerevisiae: 37 °C (assay at) [Moon 2009]
Storage in Saccharomyces cerevisiae: 4°C, -20°C or -70°C, stable [Feth 1990]
Crystal structure in Saccharomyces cerevisiae: structure of the enzyme both completely devoid of NAD+ and completely occupied with NAD+, structure at 1.7 A resolution [Jin 2003]; hanging-drop vapor-diffusion method [Stein 2000]; purified apo-enzyme and in complex with NAD+ and 2-deoxy-D-glucitol 6-(E)-vinylhomophosphonate, complexing by soaking of apo-enzyme crystals in 5% PEG 8000, 0.1 M NaAc, pH 5.5, 1 mM NAD+, and 13.5 mM 2-deoxy-D-glucitol 6-(E)-vinylhomophosphonate for 24 h, cryoprotection by 30% glycerol, X-ray diffraction structure determination and analysis at 2.0 A resolution [Jin 2004]; structure of the 1L-myo-inositol 1-phosphate synthase/NAD+/2-deoxy-D-glucitol 6-(E)-vinylhomophosphonate complex [Jin 2004]; hanging-drop vapour-diffusion method, selenomethionine-substituted enzyme, 2.65 A crystal structure of recombinant enzyme [Kniewel 2002]
Cloning in Saccharomyces cerevisiae: overexpression in Escherichia coli [Stein 2000]; gene INO1, DNA sequence analysis, expression is regulated by inositol and Opi1p, phylogenetic analysis [Ju 2004b]; expression in Escherichia coli [Moon 2009]
Purification in Saccharomyces cerevisiae: medium scale [Feth 1990]
Application in Saccharomyces cerevisiae: pharmacology (the enzyme is a target for mood stabilizing drugs, and anti-bipolar drugs) [Ju 2004b]
Names used in Saccharomyces cerevisiae: yMIP synthase [Jin 2003]; 1L-myo-Inositol-1-phosphate synthase [Jin 2004]; MIP synthase [Jin 2004, Ju 2004b]; 1D-myo-inositol 3-phosphate synthase [Ju 2004b]; INO1 [Moon 2009]; Myo-inositol-1-phosphate synthase [Moon 2009]; Ino1p [Reynolds 2009]; inositol 3-phosphate synthase [Reynolds 2009]

Protein in Archaeoglobus fulgidus: studied in [Chen 2000, Stieglitz 2005, Neelon 2005, Abid 2009]
Reaction and mechanism in Archaeoglobus fulgidus: D-glucose 6-phosphate = L-myo-inositol 1-phosphate (reaction mechanism, active site residues are T228, G229, T230, D261, K274, K278-K373, K306, D332, and K367, mechanism of phosphate and metal binding in the active site, overview) [Stieglitz 2005]; D-glucose 6-phosphate = L-myo-inositol 1-phosphate (substrate binding and metal-dependent reaction mechanism, overview, active site residues are D225, K274, K278, K306, D332, and K367) [Neelon 2005]
Natural substrates and products in Archaeoglobus fulgidus: D-Glucose 6-phosphate -> L-myo-Inositol 1-phosphate (first step in the biosynthesis of the unusual osmolyte di-myo-inositol-1,1'-phosphate) [Neelon 2005]
Substrates and products in Archaeoglobus fulgidus: D-glucose 6-phosphate -> 1D-myo-inositol 3-phosphate (class II aldolase) [Chen 2000]; D-Glucose 6-phosphate -> L-myo-Inositol 1-phosphate (reaction mechanism involves 3 reaction steps: 1. oxidation by NAD+, 2. condensation to a cyclic molecule, 3. reduction by NADH) [Stieglitz 2005, Neelon 2005]; D-Glucose 6-phosphate -> L-myo-Inositol 1-phosphate [Abid 2009]
Cofactors in Archaeoglobus fulgidus: NAD+ (required) [Chen 2000]; NAD+ (binding domain structure, interacts with S149 and Asp261) [Stieglitz 2005]; NAD+ [Neelon 2005, Abid 2009]; NADH [Neelon 2005]
Metals and ions in Archaeoglobus fulgidus: Co2+ (absolute requirement for a divalent metal ion, Zn2+ or Mn2+ are the best activators, followed by Co2+) [Chen 2000]; Mg2+ (KM: 0.0242 mM, activates) [Chen 2000]; Mn2+ (Km: 0.00077 mM, absolute requirement for a divalent metal ion, Zn2+ or Mn2+ are the best activators, followed by Co2+) [Chen 2000]; Zn2+ (Km: 0.0011 mM, absolute requirement for a divalent metal ion, Zn2+ or Mn2+ are the best activators, followed by Co2+) [Chen 2000]; K+ (activates) [Stieglitz 2005]; Mg2+ (activates) [Stieglitz 2005]; Mn2+ (activates) [Stieglitz 2005]; the native enzyme probably contains a bound divalent cation, Mg2+, Mn2+, or Zn2+, which is absolutely required for activity [Stieglitz 2005]; Na+ (activates) [Stieglitz 2005]; Zn2+ (activates) [Stieglitz 2005]; Mg2+ [Neelon 2005]
Inhibitors (-) in Archaeoglobus fulgidus: EDTA (0.002 mM, 50% inhibition) [Chen 2000]; EDTA [Stieglitz 2005, Neelon 2005]
KM in Archaeoglobus fulgidus: 0.0051 mM for NAD+ (90°C, pH 7.5) [Chen 2000]; 0.12 mM for D-glucose 6-phosphate (90°C, pH 7.5) [Chen 2000]
kcat in Archaeoglobus fulgidus: 9.6 s-1 for D-glucose 6-phosphate [Chen 2000]
Specific activity in Archaeoglobus fulgidus: 11.8 µmol/min/mg [Chen 2000]
Function in Archaeoglobus fulgidus: physiological function (MIPS is a pivotal biosynthetic enzyme in the myo-inositol pathway, including the synthesis of phytic acid) [Abid 2009]
Localisation in Archaeoglobus fulgidus: cytosol [Abid 2009]
Source tissue in Archaeoglobus fulgidus: cotyledon [Abid 2009]; embryo [Abid 2009]; leaf [Abid 2009]; root [Abid 2009]
Variants in Archaeoglobus fulgidus: D225A (site-directed mutagenesis, mutation of an active site residue, the mutant shows altered D-glucose 6-phosphate binding compared to the wild-type enzyme) [Neelon 2005]; D332A (site-directed mutagenesis, mutation of an active site residue, the mutant can carry out only the first 2 reaction steps) [Neelon 2005]; K274A (site-directed mutagenesis, mutation of an active site residue, the mutant shows altered D-glucose 6-phosphate binding compared to the wild-type enzyme) [Neelon 2005]; K278A (site-directed mutagenesis, mutation of an active site residue, the mutant shows altered D-glucose 6-phosphate binding compared to the wild-type enzyme) [Neelon 2005]; K306A (site-directed mutagenesis, mutation of an active site residue, the mutant can carry out only the first 2 reaction steps) [Neelon 2005]; K367A (site-directed mutagenesis, mutation of an active site residue, the mutant shows altered D-glucose 6-phosphate binding compared to the wild-type enzyme) [Neelon 2005]; L257A (site-directed mutagenesis, mutation of a substrate binding residue, the mutant shows altered D-glucose 6-phosphate binding compared to the wild-type enzyme) [Neelon 2005]; N255A (site-directed mutagenesis, mutation of a substrate binding residue, the mutant shows reduced activity) [Neelon 2005]
Subunits in Archaeoglobus fulgidus: tetramer (4 * 44100, SDS-PAGE) [Chen 2000]; structure analysis [Stieglitz 2005]; tetramer [Stieglitz 2005]
Molecular weight in Archaeoglobus fulgidus: 44100 Da (4 * 44100, SDS-PAGE) [Chen 2000]; 168000 Da (gel filtration) [Chen 2000]
pH optimum in Archaeoglobus fulgidus: 8 (at 85°C) [Chen 2000]; 7.5 (assay at) [Neelon 2005]
pH range in Archaeoglobus fulgidus: 6.5-9.5 (pH 6.5: about 50% of maximal activity, pH 8.5: about 95% of maximal activity) [Chen 2000]
Temperature optimum in Archaeoglobus fulgidus: 90 °C [Chen 2000]; 90 °C (about) [Stieglitz 2005]; 90 °C (assay at) [Neelon 2005]
Temperature range in Archaeoglobus fulgidus: 76-100 °C (76°C: about 40% of maximal activity, 100°C: about 50% of maximal activity) [Chen 2000]
Thermal stability in Archaeoglobus fulgidus: 98 °C (loss of 50% activity after about 40 min in 50 mM Tris-HCl, pH 8.0) [Stieglitz 2005]
Stability in Archaeoglobus fulgidus: 5 mM D-glucose 6-phosphate with 1 mM NAD+ stabilizes the enzyme [Stieglitz 2005]
Crystal structure in Archaeoglobus fulgidus: purified recombinant enzyme, protein solution containing 8 mg/ml or 16 mg/ml protein, 50 mM Tris, pH 7.5, 1 mM EDTA, versus HEPES, pH 7.5, 2% v/v PEG 400, 2.0 M ammonium sulfate, and 30% w/v PEG 1500 in equal volumes, 2-3 weeks, X-ray diffraction structure determination and analysis at 1.9 A resolution, modeling [Stieglitz 2005]
Cloning in Archaeoglobus fulgidus: overexpression in Escherichia coli [Chen 2000]; overexpression in Escherichia coli strain BL21(DE3) [Stieglitz 2005]
Purification in Archaeoglobus fulgidus: recombinant enzyme [Chen 2000]; recombinant enzyme from Escherichia coli strain BL21(DE3) [Stieglitz 2005]
Names used in Archaeoglobus fulgidus: inositol-1-phosphate synthase [Chen 2000, Neelon 2005]; IPS [Chen 2000]; MIPS [Stieglitz 2005, Neelon 2005, Abid 2009]; Myo-inositol-1-phosphate synthase [Stieglitz 2005]; myo-inositol phosphate synthase [Abid 2009]

Protein in Euglena gracilis: studied in [RayChaudhuri 1997, Majumder 1997, Abid 2009]
Natural substrates and products in Euglena gracilis: D-Glucose 6-phosphate -> ? (the enzyme catalyzes the first committed step in the production of all inositol containing compounds, including phospholipids) [Majumder 1997]
Substrates and products in Euglena gracilis: D-Glucose 6-phosphate -> L-myo-Inositol 1-phosphate (absolute specificity for) [RayChaudhuri 1997]; D-Glucose 6-phosphate -> L-myo-Inositol 1-phosphate [Majumder 1997, Abid 2009]
Cofactors in Euglena gracilis: NAD+ [Abid 2009]
Activators (+) in Euglena gracilis: NH4+ (10-14 mM NH4Cl, 5fold stimulation. Other NH4+ salts are strong inhibitors) [RayChaudhuri 1997]
Inhibitors (-) in Euglena gracilis: (NH4)2SO4 [RayChaudhuri 1997]; Cu2+ (CuCl2) [RayChaudhuri 1997]; D-fructose 6-phosphate [RayChaudhuri 1997]; D-galactose 6-phosphate [RayChaudhuri 1997]; FeCl2 [RayChaudhuri 1997]; glucitol 6-phosphate [RayChaudhuri 1997]; Inositol (4 mM) [RayChaudhuri 1997]; K+ (concentration-dependent inhibition up to 5 mM) [RayChaudhuri 1997]; Li+ (LiCl) [RayChaudhuri 1997]; mannitol (4 mM) [RayChaudhuri 1997]; Na+ (1 mM and above; chloroplastic and cytosolic enzyme) [RayChaudhuri 1997]; NEM (0.5-2 mM) [RayChaudhuri 1997]; NH4HCO3 [RayChaudhuri 1997]; PbCl2 [RayChaudhuri 1997]; PCMB (0.5-2 mM) [RayChaudhuri 1997]; sorbitol (4 mM) [RayChaudhuri 1997]; Zn2+ (ZnCl2) [RayChaudhuri 1997]
KM in Euglena gracilis: 0.12 mM for NAD+ (chloroplastic enzyme) [RayChaudhuri 1997]; 0.16 mM for NAD+ (cytosolic enzyme from green cells) [RayChaudhuri 1997]; 0.19 mM for NAD+ (cytosolic enzyme from dark-grown cells) [RayChaudhuri 1997]; 0.2 mM for NAD+ (cytosolic enzyme from streptomycin-bleached cells) [RayChaudhuri 1997]; 1.95 mM for glucose 6-phosphate (cytosolic enzyme from streptomycin-bleached cells, and chloroplastidic enzyme) [RayChaudhuri 1997]; 2.25 mM for glucose 6-phosphate (cytosolic enzyme from green cells) [RayChaudhuri 1997]; 2.51 mM for glucose 6-phosphate (cytosolic enzyme from dark-grown cells) [RayChaudhuri 1997]
Function in Euglena gracilis: physiological function (MIPS is a pivotal biosynthetic enzyme in the myo-inositol pathway, including the synthesis of phytic acid) [Abid 2009]
Localisation in Euglena gracilis: chloroplast [RayChaudhuri 1997, Majumder 1997]; cytosol [RayChaudhuri 1997, Majumder 1997, Abid 2009]
Source tissue in Euglena gracilis: culture condition:inositol-deficient-grown cell [RayChaudhuri 1997]; cotyledon [Abid 2009]; embryo [Abid 2009]; leaf [Abid 2009]; root [Abid 2009]
Subunits in Euglena gracilis: tetramer (4 * 61000, chloroplastic enzyme, SDS-PAGE) [RayChaudhuri 1997]; trimer (3 * 61000, cytosolic enzyme, SDS-PAGE) [RayChaudhuri 1997, Majumder 1997]; tetramer (4 * 62000, chloroplastic enzyme) [Majumder 1997]
Molecular weight in Euglena gracilis: 61000 Da (3 * 61000, cytosolic enzyme, SDS-PAGE) [RayChaudhuri 1997, Majumder 1997]; 61000 Da (4 * 61000, chloroplastic enzyme, SDS-PAGE) [RayChaudhuri 1997]; 179000 Da (cytosolic enzyme, gel filtration) [RayChaudhuri 1997, Majumder 1997]; 248000 Da (chloroplastic enzyme, gel filtration) [RayChaudhuri 1997, Majumder 1997]; 62000 Da (4 * 62000, chloroplastic enzyme) [Majumder 1997]
pH optimum in Euglena gracilis: 7.6 (cytosolic and chloroplastic enzyme) [RayChaudhuri 1997]; 7.5 (cytosolic enzyme) [Majumder 1997]; 7.6 (chloroplastic enzyme) [Majumder 1997]
Temperature optimum in Euglena gracilis: 35-37 °C [RayChaudhuri 1997]
Names used in Euglena gracilis: MIPS [Abid 2009]; myo-inositol phosphate synthase [Abid 2009]

References:
[Ishitani 1996] Ishitani, M.; Majumder, A.L.; Bornhouser, A.; Michalowski, C.B.; Jensen, R.G.; Bohnert, H.J. Coordinate transcriptional induction of myo-inositol metabolism during environmental stress (1996), Plant J., 9, 537-548.
[Donahue 1981] Donahue, T.F.; Henry, S.A. myo-Inositol-1-phosphate synthase. Characteristics of the enzyme and identification of its structural gene in yeast (1981), J. Biol. Chem., 256, 7077-7085.
[Johnson 1994] Johnson, M.D. The Arabidopsis thaliana myo-inositol 1-phosphate synthase (EC 5.5.1.4) (1994), Plant Physiol., 105, 1023-1024.
[Migaud 1996] Migaud, M.E.; Frost, J.W. Elaboration of a general strategy for inhibition of myo-inositol 1-phosphate synthase: active site interactions of analogues possessing oxidized reaction centers (1996), J. Am. Chem. Soc., 118, 495-501.
[Feth 1990] Feth, F.; Wagner, R.; Baydoun, H.; Wray, V.; Wagner, K.G. Medium scale production of L-myo-inositol 1-phosphate (1990), Biotechnol. Appl. Biochem., 12, 364-369.
[RayChaudhuri 1997] RayChaudhuri, A.; Hait, N.C.; das Gupta, S.; Bhaduri, T.J.; Deb, R.; Majumder, A.L. L-myo-Inositol 1-phosphate synthase from plant sources (1997), Plant Physiol., 115, 727-736.
[Majumder 1997] Majumder, A.L.; Johnson, M.D.; Henry, S.A. 1L-myo-Inositol-1-phosphate synthase (1997), Biochim. Biophys. Acta, 1348, 245-256.
[Dean-Johnson 1989] Dean-Johnson, M.; Henry, S.A. Biosynthesis of inositol in yeast. Primary structure of myo-inositol-1-phosphate synthase (EC 5.5.1.4) and functional analysis of its structural gene, the INO1 locus (1989), J. Biol. Chem., 264, 1274-1283.
[Jin 2003] Jin, X.; Geiger, J.H. Structures of NAD(+)- and NADH-bound 1-l-myo-inositol 1-phosphate synthase (2003), Acta Crystallogr. Sect. D, 59, 1154-1164.
[Stein 2000] Stein, A.J.; Geiger, J.H. Structural studies of MIP synthase (2000), Acta Crystallogr. Sect. D, D56, 348-350.
[Chen 2000] Chen, L.; Zhou, C.; Yang, H.; Roberts, M.F. Inositol-1-phosphate synthase from Archaeoglobus fulgidus is a class II aldolase (2000), Biochemistry, 39, 12415-12423.
[Jin 2004] Jin, X.; Foley, K.M.; Geiger, J.H. The structure of the 1L-myo-inositol 1-phosphate synthase/NAD+ /2-deoxy-D-glucitol 6-(E)-vinylhomophosphonate complex demands a revision of the enzyme's mechanism (2004), J. Biol. Chem., 279, 13889-13895.
[Kniewel 2002] Kniewel, R.; Buglino, J.A.; Shen, V.; Chadha, T.; Beckwith, A.; Lima, C.D. Structural analysis of Saccharomyces cerevisiae myo-inositol phosphate synthase (2002), J. Struct. Funct. Genomics, 2, 129-134.
[Stieglitz 2005] Stieglitz, K.A.; Yang, H.; Roberts, M.F.; Stec, B. Reaching for mechanistic consensus across life kingdoms: structure and insights into catalysis of the myo-inositol-1-phosphate synthase (mIPS) from Archaeoglobus fulgidus (2005), Biochemistry, 44, 213-224.
[Ju 2004b] Ju, S.; Greenberg, M.L. 1D-myo-inositol 3-phosphate synthase: conservation, regulation, and putative target of mood stabilizers (2004), Clin. Neurosci. Res., 4, 181-187.
[Neelon 2005] Neelon, K.; Wang, Y.; Stec, B.; Roberts, M.F. Probing the mechanism of the Archaeoglobus fulgidus inositol-1-phosphate synthase (2005), J. Biol. Chem., 280, 11475-11482.
[Mitsuhashi 2008] Mitsuhashi, N.; Kondo, M.; Nakaune, S.; Ohnishi, M.; Hayashi, M.; Hara-Nishimura, I.; Richardson, A.; Fukaki, H.; Nishimura, M.; Mimura, T. Localization of myo-inositol-1-phosphate synthase to the endosperm in developing seeds of Arabidopsis (2008), J. Exp. Bot., 59, 3069-3076.
[Moon 2009] Moon, T.S.; Yoon, S.H.; Lanza, A.M.; Roy-Mayhew, J.D.; Prather, K.L. Production of glucaric acid from a synthetic pathway in recombinant Escherichia coli (2009), Appl. Environ. Microbiol., 75, 589-595.
[Siddique 2009] Siddique, S.; Endres, S.; Atkins, J.M.; Szakasits, D.; Wieczorek, K.; Hofmann, J.; Blaukopf, C.; Urwin, P.E.; Tenhaken, R.; Grundler, F.M.; Kreil, D.P.; Bohlmann, H. Myo-inositol oxygenase genes are involved in the development of syncytia induced by Heterodera schachtii in Arabidopsis roots (2009), New Phytol., 184, 457-472.
[Abid 2009] Abid, G.; Silue, S.; Muhovski, Y.; Jacquemin, J.M.; Toussaint, A.; Baudoin, J.P. Role of myo-inositol phosphate synthase and sucrose synthase genes in plant seed development (2009), Gene, 439, 1-10.
[Reynolds 2009] Reynolds, T.B. Strategies for acquiring the phospholipid metabolite inositol in pathogenic bacteria, fungi and protozoa: making it and taking it (2009), Microbiology, 155, 1386-1396.
[Donahue 2010] Donahue, J.L.; Alford, S.R.; Torabinejad, J.; Kerwin, R.E.; Nourbakhsh, A.; Ray, W.K.; Hernick, M.; Huang, X.; Lyons, B.M.; Hein, P.P.; Gillaspy, G.E. The Arabidopsis thaliana myo-inositol 1-phosphate synthase1 gene is required for myo-inositol synthesis and suppression of cell death (2010), Plant Cell, 22, 888-903.
[Huang 2011] Huang, X.; Hernick, M. A limitation of the continuous spectrophotometric assay for the measurement of myo-inositol-1-phosphate synthase activity (2011), Anal. Biochem., 417, 228-232.
[Chen 2010] Chen, H.; Xiong, L. myo-Inositol-1-phosphate synthase is required for polar auxin transport and organ development (2010), J. Biol. Chem., 285, 24238-24247.
[Luo 2011] Luo, Y.; Qin, G.; Zhang, J.; Liang, Y.; Song, Y.; Zhao, M.; Tsuge, T.; Aoyama, T.; Liu, J.; Gu, H.; Qu, L.J. D-myo-Inositol-3-phosphate affects phosphatidylinositol-mediated endomembrane function in Arabidopsis and is essential for auxin-regulated embryogenesis (2011), Plant Cell, 23, 1352-1372.
[Khurana 2012] Khurana, N.; Chauhan, H.; Khurana, P. Expression analysis of a heat-inducible, myo-inositol-1-phosphate synthase (MIPS) gene from wheat and the alternatively spliced variants of rice and Arabidopsis (2012), Plant Cell Rep., 31, 237-251.
[Joshi 2013] Joshi, R.; Ramanarao, M.V.; Baisakh, N. Arabidopsis plants constitutively overexpressing a myo-inositol 1-phosphate synthase gene (SaINO1) from the halophyte smooth cordgrass exhibits enhanced level of tolerance to salt stress (2013), Plant Physiol. Biochem., 65, 61-66.